# BAD:BCL-XL complex
Organism: Homo sapiens
Complex Portal accession: CPX-1983
Also called: BAD:BCL-XL; BAD:BCLXL; BCL-XL:BAD; BCLXL:BAD
Assembly: Heterodimer

BH3 domain-containing BAD interacts with and inhibits anti-apoptotic BCL-XL.

Gene Ontology: positive regulation of apoptotic process (GO:0043065); BAD-BCL-xl complex (GO:0097137)

Components:
- BCL2L1 (Bcl-2-like protein 1, UniProt Q07817-1), 1 copy
- BAD (Bcl2-associated agonist of cell death, UniProt Q92934), 1 copy

Reactome: R-HSA-879209
PDB structures: 1g5j
Evidence: physical interaction evidence used in manual assertion (ECO:0000353); intact:EBI-706619
References: PMID 14634621